Organism: Homo sapiens
Category: Metabolite Pathway / Metabolic

Description
Glycolic acid is a drug that is not metabolized by the human body as determined by current research and biotransformer analysis. Glycolic acid passes through the liver and is then excreted from the body mainly through the kidney.

Proteins
Solute carrier organic anion transporter family member 1B1 (SLCO1B1, Q9Y6L6)

Compounds and other labels in the diagram
Glycolic acid; Liver

References
PMID 29126136, PMID 10358072, PMID 10601278, PMID 10644574

Pathway: Glycolic acid Drug Metabolism (SMP0130509)